Pathway figure: Aurora kinase plus BTK blockade inhibits the chronic active BCR pathway and induces apoptosis in DH/DE-DLBCL
Paper: Disruption of Aneuploidy and Senescence induced by Aurora inhibition promotes intrinsic Apoptosis in double hit or double expresser Diffuse Large B-cell Lymphomas. Shariful Islam, et al. Mol Cancer Ther. 2017 Oct;16(10):2083-2093. PMC6574129, F5
Possible Homo sapiens genes, matched automatically to the figure's text: GAPDH, SYK, PLCG2

Caption: U2932 cells were treated with 50nM alisertib, 2.0μM ibrutinib and their combination for 4 days. Western blotting shows (A) Down regulation of the MAPK and PI3K/AKT pathways but up regulation of DNA damage response, (B) Single agent alisertib induces aneuploidy due to active mTOR/AKT and ERK/MAPK pathways. But combination therapy able to overcome aneuploidy and senescence illustrated in (C).
